L20_leader regulon
Bacillus clausii KSM-K16, RegPrecise 3

Biological process: Ribosome biogenesis
Regulator family: RF00558
Regulog: L20_leader - Bacillales
Regulator type: RNA regulatory element
Size: 3 genes in 1 operons
Method: comparative genomics reconstruction; positions are relative to the first gene's start codon

Regulated operons:
Operon infC-rpmI-rplT
  Element: ATAGAGCAAGAAGAA... at -187 (score 80.7)
  infC (ABC2689): Translation initiation factor 3
  rpmI (ABC2688): LSU ribosomal protein L35p
  rplT (ABC2687): LSU ribosomal protein L20p
